Drug group: Warfarin
KEGG drug group DG00149

## Class
  Blood modifier agent
  DG01950  Antithrombotic agent
  DG01708  Coumarin anticoagulant
  DG01760  Warfarin and analog
  Metabolizing enzyme substrate
  DG01642  CYP2C9 substrate

## Members
  D08682  Warfarin (INN)
  D00564  Warfarin sodium (USP)  <US>
  D01280  Warfarin potassium (JP18)  <JP>

## Comment
  ATC code: B01AA03
